Compound: (R,S)-Tetrahydrobenzylisoquinoline
KEGG compound C05201
Also called: (RS)-1-Benzyl-1,2,3,4-tetrahydroisoquinoline

[Properties]
Formula: C16H17N
Exact mass: 223.1361
Mol weight: 223.31

[Reactions]
S-Adenosyl-L-methionine + (R,S)-Tetrahydrobenzylisoquinoline <=> S-Adenosyl-L-homocysteine + N-Methyl-(R,S)-tetrahydrobenzylisoquinoline + H+ (R04713, EC 2.1.1.115)

[Cross-references]
PubChem: 7606
ChEBI: 16804
NIKKAJI: J2.754.910A
